Nano-Strategies Targeting the Integrin AvB3 Network for Cancer Therapy
Nano-Strategies Targeting the Integrin αvβ3 Network for Cancer Therapy. Tsai-Mu Cheng, et al. Cells. 2021 Jul;10(7):1684. PMC8307885, F2

Signal transduction pathways in integrin αvβ3-FAK and crosstalk with CEACAM6. Signals via integrin αvβ3 or CEACAM6 phosphorylate and activate the FAK signal pathway to regulate cancer cell proliferation. Blocking the integrin αvβ3 pathway by thyroid hormone deaminated analogue, tetrac, and its nanoderivative (NDAT) can inhibit CEACAM6 pathway. On the other hand, anti-CEACAM6 antibody also blocks integrin αvβ3 downstream FAK pathway for cell proliferation.

Possible Homo sapiens genes, matched automatically to the figure's text: CBY1, CTNNB1, SRC, CASP2, CEACAM6
